# propionyl-CoA synthetase
KEGG ortholog K01908
Symbol: ACSS3, prpE
EC: 6.2.1.17

[Reactions catalysed]
- ATP + Propanoate + CoA <=> AMP + Diphosphate + Propanoyl-CoA (R00925)
- Propionyladenylate + CoA <=> AMP + Propanoyl-CoA (R00926)
- ATP + Propanoate <=> Diphosphate + Propionyladenylate (R01354)

[Pathways]
- Propanoate metabolism (map00640)
- Metabolic pathways (map01100)

[Functional classification]
- KEGG Orthology (KO) > Brite Hierarchies > Protein families: metabolism > Lipid biosynthesis proteins
- Enzymes > 6. Ligases > 6.2  Forming carbon-sulfur bonds > 6.2.1  Acid-thiol ligases > 6.2.1.17  propionate---CoA ligase
- Lipid biosynthesis proteins > Acyl-CoA ligase > Short/medium chain acyl-CoA ligase

[Genes in model organisms]
- Homo sapiens (human): ACSS3
- Mus musculus (house mouse): Acss3
- Drosophila melanogaster (fruit fly): CG6432
- Escherichia coli K-12 MG1655: prpE
- Rattus norvegicus (rat): Acss3
- Danio rerio (zebrafish): acss3
- Pseudomonas aeruginosa PAO1: PA3568

[Cross-references]
- COG: COG0365
- GO: 0050218

[References]
- Horswill AR and Escalante-Semerena JC. The prpE gene of Salmonella typhimurium LT2 encodes propionyl-CoA synthetase. Microbiology 145 ( Pt 6):1381-8 (1999) doi:10.1099/13500872-145-6-1381
